Equation: a beta-D-galactosyl-(1->4)-N-acetyl-beta-D-glucosaminyl derivative + GDP-beta-L-fucose = a beta-D-galactosyl-(1->4)-[alpha-L-fucosyl-(1->3)]-N-acetyl-beta-D-glucosaminyl derivative + GDP + H(+)
Left side:
- a beta-D-galactosyl-(1->4)-N-acetyl-beta-D-glucosaminyl derivative [β-D-galactosyl-(1→4)-N-acetyl-β-D-glucosaminide]: CHEBI:133507; formula C14H24NO11R, charge 0; SMILES *O[C@@H]1O[C@H](CO)[C@@H](O[C@@H]2O[C@H](CO)[C@H](O)[C@H](O)[C@H]2O)[C@H](O)[C@H]1NC(C)=O
- GDP-beta-L-fucose [GDP-β-L-fucose(2−)]: CHEBI:57273; formula C16H23N5O15P2, charge -2; SMILES C[C@@H]1O[C@H](OP(=O)([O-])OP(=O)([O-])OC[C@H]2O[C@@H](n3cnc4c(=O)[nH]c(N)nc43)[C@H](O)[C@@H]2O)[C@@H](O)[C@H](O)[C@@H]1O
Right side:
- a beta-D-galactosyl-(1->4)-[alpha-L-fucosyl-(1->3)]-N-acetyl-beta-D-glucosaminyl derivative [β-D-galactosyl-(1→4)-[α-L-fucosyl-(1→3)]-N-acetyl-β-D-glucosaminide]: CHEBI:137941; formula C20H34NO15R, charge 0; SMILES [1*]O[C@@H]1O[C@H](CO)[C@@H](O[C@@H]2O[C@H](CO)[C@H](O)[C@H](O)[C@H]2O)[C@H](O[C@@H]2O[C@@H](C)[C@@H](O)[C@@H](O)[C@@H]2O)[C@H]1NC(C)=O
- GDP [GDP(3−)]: CHEBI:58189; formula C10H12N5O11P2, charge -3; SMILES Nc1nc2c(ncn2[C@@H]2O[C@H](COP(=O)([O-])OP(=O)([O-])[O-])[C@@H](O)[C@H]2O)c(=O)[nH]1
- H(+) [hydron]: CHEBI:15378; formula H, charge 1; SMILES [H+]
Reaction SMILES (left to right): *O[C@@H]1O[C@H](CO)[C@@H](O[C@@H]2O[C@H](CO)[C@H](O)[C@H](O)[C@H]2O)[C@H](O)[C@H]1NC(C)=O.C[C@@H]1O[C@H](OP(=O)([O-])OP(=O)([O-])OC[C@H]2O[C@@H](N3/C=N\C4=C3N=C(N)NC4=O)[C@H](O)[C@@H]2O)[C@@H](O)[C@H](O)[C@@H]1O>>[1*]O[C@@H]1O[C@H](CO)[C@@H](O[C@@H]2O[C@H](CO)[C@H](O)[C@H](O)[C@H]2O)[C@H](O[C@@H]2O[C@@H](C)[C@@H](O)[C@@H](O)[C@@H]2O)[C@H]1NC(C)=O.NC1=NC2=C(N=CN2[C@@H]2O[C@H](COP(=O)([O-])OP(=O)([O-])[O-])[C@@H](O)[C@H]2O)C(=O)N1.[H+]
Status: approved, chemically balanced.
General form of 2 reaction(s):
- methyl-8-{[beta-D-galactosyl-(1->4)-N-acetyl-beta-D-glucosaminyl]oxy}nonanoate + GDP-beta-L-fucose = methyl 8-{[beta-D-galactosyl-(1->4)-[alpha-L-fucosyl-(1->3)]-N-acetyl-beta-D-glucosaminyl]oxy}nonanoate + GDP + H(+) (RHEA:62828)
- a 3-O-{alpha-Neu5Ac-(2->3)-beta-D-Gal-(1->4)-beta-D-GlcNAc-(1->6)-[beta-D-Gal-(1->3)]-alpha-D-GalNAc}-L-threonyl-[protein] + GDP-beta-L-fucose = a 3-O-{alpha-Neu5Ac-(2->3)-beta-D-Gal-(1->4)-[alpha-L-Fuc-(1->3)]-beta-D-GlcNAc-(1->6)-[beta-D-Gal-(1->3)]-alpha-D-GalNAc}-L-threonyl-[protein] + GDP + H(+) (RHEA:82143)

Enzymes curated in Swiss-Prot (29 proteins, 14 organisms):
- Anopheles gambiae (African malaria mosquito): FucTC (Q7QF91; experimental; PMID:26617287)
- Apis mellifera (Honeybee): FucTC (A0A7M7H6R7; experimental; PMID:17029591)
- Helicobacter pylori (Campylobacter pylori): fucT (O30511; experimental; PMID:12676935, PMID:16150700, PMID:16800635, PMID:17251184, PMID:9261149)
- Homo sapiens (Human): FUT3 (P21217; physiological direction left-to-right; experimental; PMID:29593094); FUT4 (P22083; physiological direction left-to-right; experimental; PMID:1716630, PMID:29593094); FUT6 (P51993; physiological direction left-to-right; experimental; PMID:17604274, PMID:29593094, PMID:9363434); FUT5 (Q11128; physiological direction left-to-right; experimental; PMID:29593094, PMID:7721776); FUT9 (Q9Y231; physiological direction left-to-right; experimental; PMID:10622713, PMID:11278338, PMID:12107078, PMID:18395013, PMID:23192350, PMID:23263199, PMID:29593094, PMID:37202521)
- Mus musculus (Mouse): Fut9 (O88819; physiological direction left-to-right; experimental; PMID:12626397, PMID:15121843, PMID:16973732, PMID:22645129, PMID:9756916); Fut4 (Q11127; physiological direction left-to-right; experimental; PMID:11485743)
- Rattus norvegicus (Rat): Fut4 (Q62994; physiological direction left-to-right; by similarity); Fut9 (Q99JB3; physiological direction left-to-right; experimental; PMID:11020213, PMID:11675393)
- Bos taurus (Bovine): FUT3 (Q11126; physiological direction left-to-right; by similarity); FUT9 (Q8HZR2; physiological direction left-to-right; by similarity); FUT4 (Q8HZR3; physiological direction left-to-right; by similarity)
- Canis lupus familiaris (Dog) (Canis familiaris): FUT9 (Q659L1; physiological direction left-to-right; by similarity)
- Cricetulus griseus (Chinese hamster) (Cricetulus barabensis griseus): FUT9 (Q9JIG1; physiological direction left-to-right; by similarity)
- Drosophila melanogaster (Fruit fly): FucTC (P83088; by similarity)
- Gorilla gorilla gorilla (Western lowland gorilla): FUT6 (Q8HYJ6; physiological direction left-to-right; by similarity); FUT5 (Q8HYJ7; physiological direction left-to-right; by similarity)
- Hylobates lar (Lar gibbon) (White-handed gibbon): FUT5 (Q8HYJ3; physiological direction left-to-right; by similarity)
- Pan troglodytes (Chimpanzee): FUT3 (O19058; physiological direction left-to-right; by similarity); FUT5 (P56433; physiological direction left-to-right; by similarity); FUT6 (P56434; physiological direction left-to-right; by similarity); FUT4 (Q659K9; physiological direction left-to-right; by similarity); FUT9 (Q659L0; physiological direction left-to-right; by similarity)
- Pongo pygmaeus (Bornean orangutan): FUT5 (Q8HYJ4; physiological direction left-to-right; by similarity); FUT3 (Q8HYJ5; physiological direction left-to-right; by similarity); FUT6 (Q9GKU6; physiological direction left-to-right; by similarity)

Literature: PMID:12676935, PMID:16800635, PMID:17251184, PMID:18395013, PMID:7295318, PMID:9261149, PMID:16150700, PMID:6366476

Enzyme classification: EC 2.4.1.152, 4-galactosyl-N-acetylglucosaminide 3-alpha-L-fucosyltransferase
Gene Ontology function: GO:0017083 4-galactosyl-N-acetylglucosaminide 3-alpha-L-fucosyltransferase activity
Cross-references: MetaCyc GALACTOSIDE-3-FUCOSYLTRANSFERASE-RXN; KEGG R03519
Rhea entry RHEA:14257.
